COX26 (SGD:S000113555)
Organism: Saccharomyces cerevisiae S288C
Type: Gene Ontology causal activity model

Annotated activities:
- COX26 has no recorded molecular function [no data found: GO_REF:0000015]
- COX26 has no recorded biological process [no data found: GO_REF:0000015]
Other statements:
- COX26 (located in mitochondrial inner membrane) [direct assay: PMID 22342701]
- COX26 (located in mitochondrion) [high throughput direct assay: PMID 24769239]
- COX26 (part of respiratory chain complex IV) [mutant phenotype: PMID 27091403]
- COX26 (part of respiratory chain complex) [direct assay: PMID 27091403]